Curated chemical-gene interactions, Comparative Toxicogenomics Database
Organism: Homo sapiens

Effects on cell and tissue processes:
- the compound affects lipid biosynthetic process, in Bronchi, Epithelial Cells, Cell Line, Transformed (PMID 36106344)
- [the compound affects lipid biosynthetic process] which results in decreased abundance of Triglycerides, in Bronchi, Epithelial Cells, Cell Line, Transformed (PMID 36106344)
- the compound inhibits the reaction [[2-chloroethyl ethyl sulfide affects lipid biosynthetic process] which results in increased abundance of Triglycerides], in Bronchi, Epithelial Cells, Cell Line, Transformed (PMID 36106344)

Compound: ZLN005 (MeSH C581161)
